TAS2R31: pathway-derived functional interactions
Reactome functional interaction network. Organism: Homo sapiens.

- TAS2R31 is functionally linked, without direction, to [same complex, shared input] GNAI1, GNAI2, GNAI3, GNAT3, GNB1, GNG2.
- TAS2R31 is functionally linked, without direction, to [same complex] GNB3, GNG13.
- TAS2R31 is inhibited by (-) [inhibition] GPSM1, GPSM3.